# N-acetyl-gamma-glutamyl-phosphate reductase (argC, PA0662); also called AGPR, N-acetyl-glutamate semialdehyde dehydrogenase, NAGSA dehydrogenase

Organism: Pseudomonas aeruginosa PAO1
Location: Cytoplasm (Probable)
General function: Involved in N-acetyl-gamma-glutamyl-phosphate reductase activity
Specific function: N-acetyl-L-glutamate 5-semialdehyde + NADP(+) + phosphate = N-acetyl-5-glutamyl phosphate + NADPH

## Metabolites
Hydrogen ion; Inorganic phosphate; N-Acetyl-L-glutamate 5-semialdehyde; N-Acetyl-L-glutamyl 5-phosphate; NADP; NADPH; Phosphate

## Gene Ontology
Component: cell part; cytoplasm; intracellular part
Function: binding; catalytic activity; N-acetyl-gamma-glutamyl-phosphate reductase activity; NAD or NADH binding; nucleotide binding; oxidoreductase activity; oxidoreductase activity, acting on the aldehyde or oxo group of donors; oxidoreductase activity, acting on the aldehyde or oxo group of donors, NAD or NADP as acceptor; protein binding; protein dimerization activity
Process: arginine biosynthetic process; arginine metabolic process; cellular amino acid and derivative metabolic process; cellular amino acid biosynthetic process; cellular amino acid metabolic process; cellular metabolic process; glutamine family amino acid metabolic process; metabolic process